Clotrimazole Drug Metabolism (SMP0130775, PW132443)

Organism: Homo sapiens
Category: Metabolite Pathway / Metabolic

Summary
Clotrimazole is a drug that is not metabolized by the human body as determined by current research and biotransformer analysis. Clotrimazole passes through the liver and is then excreted from the body mainly through the kidney.

Proteins
Solute carrier organic anion transporter family member 1B1 (SLCO1B1, Q9Y6L6)

Compounds and other labels in the diagram
Clotrimazole; Liver

References
PMID 29126136, PMID 10358072, PMID 10601278, PMID 10644574